MNXR96915: Creatinine amidohydrolase

Reaction: creatinine (MNXM728946) + H2O (WATER) = creatine (MNXM728947)
Mass and charge balanced.
Compounds:
- creatinine (MNXM728946; chebi:16737), C4H7N3O, charge 0, SMILES CN1CC(=O)NC1=N
- H2O (WATER; mnx:WATER), H2O, charge 0, SMILES [H]O[H]
- creatine (MNXM728947; chebi:57947), C4H9N3O2, charge 0, SMILES CN(CC(=O)[O-])C(N)=[NH2+]
EC numbers: 3.5.2.10 (creatininase)

The same reaction in each source database:
- BiGG CRTNh (Creatinine amidohydrolase): Creatine cytosol = H2O H2O + Creatinine
- KEGG R01884 (creatinine amidohydrolase): Creatinine + H2O <=> Creatine
- MetaCyc CREATININASE-RXN: H2O + creatinine <=> creatine
- Rhea 14533: creatinine + H2O = creatine
- SABIO-RK 1944: H2O + Creatinine = Creatine
- ModelSEED rxn01374 (Creatinine amidohydrolase; R01884; creatininase; creatinine amidohydrolase; creatinine hydrolase): H2O + Creatinine = Creatine
